Drug: Lodoxamide tromethamine (USAN)
KEGG drug D04762
Also called: Alomide (TN)

Properties
* Formula: C11H6ClN3O6. (C4H11NO3)2
* Exact mass: 553.1423
* Mol weight: 553.90

Efficacy
* Antiallergic, Antiasthmatic

Classification
* Anatomical Therapeutic Chemical (ATC) classification > S SENSORY ORGANS > S01 OPHTHALMOLOGICALS > S01G DECONGESTANTS AND ANTIALLERGICS > S01GX Other antiallergics > S01GX05 Lodoxamide
* USP drug classification > Ophthalmic Agents > Ophthalmic Anti-allergy Agents > Mast Cell Stabilizer > Lodoxamide

Comment
* Treatment of the ocular disorders referred to by the terms vernal keratoconjunctivitis, vernal conjunctivitis, and vernal keratitis
* ATC code: S01GX05
* Chemical structure group: DG01143

Cross-references
* CAS: 63610-09-3
* PubChem: 47206577
* LigandBox: D04762
* NIKKAJI: J447.390F
